PALLD (Homo sapiens): relations recorded in PhosphoSitePlus

PALLD has its phosphorylation controlled by AKT1 [PMID 16674116, 17081983, 18669648, 19651622, 20068231, 20071362 and 17 more]; CDK1 [PMID 18212344, 18234856, 20058876, 21712546, 21983960, 22424773 and 10 more]; MAPK3 [PMID 20068231, 21712546, 22216253, 22424773, 22617229, 24275569 and 1 more].